DUXB (Homo sapiens): relations recorded in Comparative Toxicogenomics Database

DUXB is affected by N(alpha)-methyl-L-tryptophan [PMID 31054353].